Pathway figure: Emerging role of protein modification in inflammatory bowel disease
Paper: Emerging role of protein modification in inflammatory bowel disease. Gaoying WANG, et al. J Zhejiang Univ Sci B. 2022 Mar 15;23(3):173-188. PMC8913920, F1

Caption: Neddylation in IBD. MLN4924 prevents neddylation by inhibiting the E1 enzyme (NAE); a hypoxic microenvironment triggers the accumulation of adenine nucleotide metabolites, which cause the increase of cullin 1 and subsequent inhibition of the binding of cullin 1 to NEDD8; HIF-1 regulates oxygen homeostasis and adenosine signal transduction, and inhibits neddylation to relieve mucosal inflammation; ROS produced by bacteria control the esterification state of cullin 1, and inhibit the NF-‍κB signaling pathway by inhibiting neddylation. IBD: inflammatory bowel disease; NEDD8: neural precursor cell expressed developmentally downregulated protein 8; NAE: NEDD8-activating enzyme E1; HIF-1: hypoxia inducible factor-1; ROS: reactive oxygen species; SENP8: sentrin-specific protease 8; NF-‍κB: nuclear factor-κB; IκB: inhibitor of NF-κB; CRL: cullin-RING ligase; P: phosphorylated.
